Adenosylhomocysteinase (gene AHCY, UniProt Q3MHL4, BMDBP01293)

Organism: Bos taurus
Type: enzyme
EC: 3.13.2.1
General function: Coenzyme transport and metabolism
Specific function: Adenosylhomocysteine is a competitive inhibitor of S-adenosyl-L-methionine-dependent methyl transferase reactions; therefore adenosylhomocysteinase may play a key role in the control of methylations via regulation of the intracellular concentration of adenosylhomocysteine.

Reactions
Se-Adenosylselenohomocysteine + Water => Selenohomocysteine + Adenosine
S-Adenosylhomocysteine + Water => Homocysteine + Adenosine

Associated metabolites
Homocysteine; S-Adenosylhomocysteine

Pathways
Amino-acid biosynthesis; L-homocysteine biosynthesis; L-homocysteine from S-adenosyl-L-homocysteine: step 1/1